Ligand: (S)-23 [PMID: 27933945]
Type: synthetic organic

Targets:
1. PLA2-G7 [PLA2G7] (inhibitor, inhibition; pIC50 7.5; human; PMID 27933945)
2. PLA2-G7 [PLA2G7] (inhibitor, inhibition; pIC50 6.9; human; PMID 27933945)